Reaction: Chondroitin sulfate D (GlcNAc6S-GlcA2S), precursor 3 (MNXM10951) + UDP-N-acetyl-alpha-D-glucosamine (MNXM1104529) = Chondroitin sulfate D (GlcNAc6S-GlcA2S), precursor 4 (MNXM10952) + UDP (MNXM1102128)
Not balanced or not checked.
Compounds:
- Chondroitin sulfate D (GlcNAc6S-GlcA2S), precursor 3 (MNXM10951; biggM:cs_d_pre3)
- UDP-N-acetyl-alpha-D-glucosamine (MNXM1104529; chebi:57705), C17H25N3O17P2, charge -2, SMILES CC(=O)N[C@H]1[C@@H](OP(=O)([O-])OP(=O)([O-])OC[C@H]2O[C@@H](N3C=CC(=O)NC3=O)[C@H](O)[C@@H]2O)O[C@H](CO)[C@@H](O)[C@@H]1O
- Chondroitin sulfate D (GlcNAc6S-GlcA2S), precursor 4 (MNXM10952; biggM:cs_d_pre4)
- UDP (MNXM1102128; chebi:58223), C9H11N2O12P2, charge -3, SMILES O=C1C=CN([C@@H]2O[C@H](COP(=O)([O-])OP(=O)([O-])[O-])[C@@H](O)[C@H]2O)C(=O)N1

The same reaction in each source database:
- BiGG: H+ + Chondroitin sulfate D (GlcNAc6S-GlcA2S), precursor 4 + UDP C9H11N2O12P2 = Chondroitin sulfate D (GlcNAc6S-GlcA2S), precursor 3 + UDP-N-acetyl-D-glucosamine

Names: Uridine diphosphoacetylgalactosamine-chondroitin acetylgalactosaminyltransferase II, Golgi

Source identifiers: BiGG GALNACT4g
MetaNetX MNXR99999
